Pathway figure: Biosynthetic pathway and antioxidant role of GSH and its interconversion into the oxidized form GSSG
Paper: Glutathione: Lights and Shadows in Cancer Patients. Herbert Ryan Marini, et al. Biomedicines. 2023 Aug;11(8). PMC10452337, F2
Possible Homo sapiens genes, matched automatically to the figure's text: GPX1, GPX2, GPX3, GPX4, GPX5, GPX6, GPX7, GPX8, GNAS, GNAL, GCLC, GCA, GMCL1, GMCL2, DECR1, GLS, GLS2, SLC1A5, STS, PYCARD, HPGDS, CD9, MDM4, ABCC1, MSH3, VPS13A

Caption: (A) Biosynthetic pathway and antioxidant role of GSH and its interconversion into the oxidized form GSSG. (B) Intracellular distribution, degradation pathways, and recycling of GSH. GSH = glutathione; N = nucleus; M = mitochondrion; ER = endoplasmic reticulum; Gln = glutamine; Glu = glutamic acid; Cys = cysteine; Gly = glycine; Gly T = glycine transporter; Xc- = cystine/glutamate antiporter; ASCT2 = Alanine/serine/cysteine transporter 2; GLS = glutaminase; γ-GC = γ -glutamyl-cysteine; GCL = glutamate-cysteine ligase; GS = glutathione-synthetase; GPx = glutathione peroxidase; GSSG = glutathione disulfide; GR = glutathione reductase; Cys-Gly = cysteine–glycine; ASC = Alanine/serine/cysteine transporter 1; MRP1 = multidrug-resistant protein 1; GSTs = glutathione S-transferases; Xen = xenobiotics; GSH-Xen = glutathione plus xenobiotics; γ-GT = γ-glutamyl transferase; DP = Cysteinyl glycine dipeptidase; ChaC = glutathione-specific gamma-glutamylcyclotransferase; CGp = Cys-Gly peptidase; 5 oxo = 5-oxoprolinase
